A compound

[Properties]
Formula: C18H18O6
Exact mass: 330.1103
Mol weight: 330.3319

Name of this compound: Acetylshikonin
KEGG compound C17413

[Cross-references]
CAS: 24502-78-1
PubChem: 96023763
ChEBI: 81069
NIKKAJI: J61.696F
